Simplified schema showing how genes might affect clinical responses to targeted therapies
The disease formerly known as rheumatoid arthritis. Gary S Firestein. Arthritis Res Ther. 2014;16(3):114-114. PMC4075245, Figure 1

Simplified schema showing how genes might affect clinical responses to targeted therapies. Various genes with associated single nucleotide polymorphisms (SNPs) could be generally categorized into various pathogenic mechanisms (for example, tumor necrosis factor (TNF), T cells, B cells, others in this version). A particular individual might only inherit a subset of each of these SNPs. If the majority of inherited SNPs cluster in one mechanism, such as TNF blocker (see bottom rows), then the individual would have a response to the agent that targets this pathway. If the SNPs are not enriched for any particular pathway, then the patient would be a nonresponder. This schema only focuses on SNPs, but would be integrated with pathways that are enriched for epigenetic marks or other regulators of gene expression/function.

Text mining of the figure suggests these Homo sapiens genes: PTPN22, CTLA4, CCR6, BLK, TRAF1, PADI4, CD40, IL6ST, IRF5, STAT4, CD244, TNF
